Pathway figure: Regulation of osteogenesis by HSPB7
Paper: HSPB7 regulates osteogenic differentiation of human adipose derived stem cells via ERK signaling pathway. Chanyuan Jin, et al. Stem Cell Res Ther. 2020;11:450. PMC7583167, Fig. 7
Text mining of the figure suggests these Homo sapiens genes: MAPK3, MAPK1, HSPB7, RUNX2

Caption: Schematic diagram of the regulation of osteogenesis by HSPB7. HSPB7 regulated the osteogenic differentiation of hASCs via ERK1/2 signaling
